MAP3K21 (mixed lineage kinase 4)
Signalling relations curated in SPIKE. Organism: Homo sapiens.

- Interacts with: MAP3K10 (Y2H) [PMID 20936779]